Relations of Homo sapiens TREML3P in Comparative Toxicogenomics Database, through Pathway Commons

TREML3P is affected by 17beta-estradiol [PMID 22217510]; N,N-diethyl-m-toluamide [PMID 28991164]; S-(1,2-dichlorovinyl)-L-cysteine [PMID 35811015]; bisphenol A [PMID 29275510]; cyclosporin A [PMID 20106945]; fipronil [PMID 28991164]; lipopolysaccharide [PMID 35811015]; norethisterone acetate [PMID 22217510].